Reaction catalysed:
- prephenate + NADP(+) = 3-(4-hydroxyphenyl)pyruvate + CO2 + NADPH
Rhea reactions: prephenate + NADP(+) = 3-(4-hydroxyphenyl)pyruvate + CO2 + NADPH (RHEA:21640)
Pathways recorded on its proteins:
- Amino-acid biosynthesis; L-tyrosine biosynthesis; (4-hydroxyphenyl)pyruvate from prephenate (NADP(+) route) (2)

Swiss-Prot proteins (2 in 2 organisms):
- Saccharomyces cerevisiae (strain ATCC 204508 / S288c) (Baker's yeast): TYR1 (P20049)
- Schizosaccharomyces pombe (strain 972 / ATCC 24843) (Fission yeast): tyr1 (O60078)

This is EC 1.3.1.13, prephenate dehydrogenase (NADP(+)).
Class: Oxidoreductases (EC 1.-.-.-) > Acting on the CH-CH group of donors (EC 1.3.-.-) > With NAD(+) or NADP(+) as acceptor (EC 1.3.1.-)
